Equation: N-[(R)-4-phosphopantothenoyl]-L-cysteine + H(+) = (R)-4'-phosphopantetheine + CO2
Left side:
- N-[(R)-4-phosphopantothenoyl]-L-cysteine [N-[(R)-4-phosphonatopantothenoyl]-L-cysteinate(3−)]: CHEBI:59458; formula C12H20N2O9PS, charge -3; SMILES CC(C)(COP(=O)([O-])[O-])[C@@H](O)C(=O)NCCC(=O)N[C@@H](CS)C(=O)[O-]
- H(+) [hydron]: CHEBI:15378; formula H, charge 1; SMILES [H+]
Right side:
- (R)-4'-phosphopantetheine [D-pantetheine 4'-phosphate(2−)]: CHEBI:61723; formula C11H21N2O7PS, charge -2; SMILES CC(C)(COP(=O)([O-])[O-])[C@@H](O)C(=O)NCCC(=O)NCCS
- CO2 [carbon dioxide]: CHEBI:16526; formula CO2, charge 0; SMILES O=C=O
Reaction SMILES (left to right): CC(C)(COP(=O)([O-])[O-])[C@@H](O)C(=O)NCCC(=O)N[C@@H](CS)C(=O)[O-].[H+]>>CC(C)(COP(=O)([O-])[O-])[C@@H](O)C(=O)NCCC(=O)NCCS.O=C=O
Status: approved, chemically balanced.

Enzymes curated in Swiss-Prot (27 proteins, 25 organisms):
- Arabidopsis thaliana (Mouse-ear cress): HAL3B (P94063); HAL3A (Q9SWE5; physiological direction left-to-right; experimental; PMID:11279129, PMID:11923307)
- Escherichia coli (strain K12): coaBC (P0ABQ0; experimental; PMID:10922366, PMID:11358972)
- Homo sapiens (Human): PPCDC (Q96CD2; physiological direction left-to-right; experimental; PMID:11923312, PMID:15581364)
- Malus domestica (Apple) (Pyrus malus): HAL3 (A0A498JQK2; physiological direction left-to-right; experimental; PMID:32761275)
- Methanocaldococcus jannaschii (strain ATCC 43067 / DSM 2661 / JAL-1 / JCM 10045 / NBRC 100440) (Methanococcus jannaschii): coaBC (Q58323; experimental; PMID:16371361)
- Oryza sativa subsp. japonica (Rice): HAL3 (Q69K55; physiological direction left-to-right; experimental; PMID:19543273)
- Aliivibrio fischeri (strain ATCC 700601 / ES114) (Vibrio fischeri): coaBC (Q5E8M6; by sequence model)
- Bacillus subtilis (strain 168): coaBC (O35033; by sequence model)
- Borreliella burgdorferi (strain ATCC 35210 / DSM 4680 / CIP 102532 / B31) (Borrelia burgdorferi): coaBC (O51752; by sequence model)
- Dictyostelium discoideum (Social amoeba): ppcdc (Q54Y51)
- Escherichia coli O6:H1 (strain CFT073 / ATCC 700928 / UPEC): coaBC (P0ABQ1; by sequence model)
- Glycine max (Soybean) (Glycine hispida): HAL3A (C6SZ50; physiological direction left-to-right; by similarity); HAL3B (C6TA59; physiological direction left-to-right; by similarity)
- Haemophilus influenzae (strain ATCC 51907 / DSM 11121 / KW20 / Rd): coaBC (P44953; by sequence model)
- Mus musculus (Mouse): Ppcdc (Q8BZB2; physiological direction left-to-right; by similarity)
- Mycobacterium bovis (strain ATCC BAA-935 / AF2122/97): coaBC (P67734; by sequence model)
- Mycobacterium tuberculosis (strain ATCC 25618 / H37Rv): coaBC (P9WNZ1; by sequence model)
- Mycobacterium tuberculosis (strain CDC 1551 / Oshkosh): coaBC (P9WNZ0; by sequence model)
- Mycolicibacterium smegmatis (strain ATCC 700084 / mc(2)155) (Mycobacterium smegmatis): coaBC (A0QWT2; by sequence model)
- Streptococcus mutans serotype c (strain ATCC 700610 / UA159): coaC (Q54433)
- Synechocystis sp. (strain ATCC 27184 / PCC 6803 / Kazusa): coaBC (P73881; by sequence model)
- Thermococcus kodakarensis (strain ATCC BAA-918 / JCM 12380 / KOD1) (Pyrococcus kodakaraensis (strain KOD1)): coaBC (Q5JF17; by sequence model)
- Vibrio cholerae serotype O1 (strain ATCC 39315 / El Tor Inaba N16961): coaBC (Q9KVD1; by sequence model)
- Vibrio parahaemolyticus serotype O3:K6 (strain RIMD 2210633): coaBC (Q87T89; by sequence model)
- Vibrio vulnificus (strain CMCP6): coaBC (Q8DDX8; by sequence model)
- Vibrio vulnificus (strain YJ016): coaBC (Q7MPS9; by sequence model)

Literature: PMID:31337720, PMID:10922366, PMID:13630913

Enzyme classification: EC 4.1.1.36, phosphopantothenoylcysteine decarboxylase
Gene Ontology function: GO:0004633 phosphopantothenoylcysteine decarboxylase activity
Cross-references: EcoCyc P-PANTOCYSDECARB-RXN; MetaCyc P-PANTOCYSDECARB-RXN; Reactome R-HSA-196840.4; KEGG R03269
Rhea entry RHEA:16793.
